Compound: Hyoscyamine methylbromide
KEGG compound C13109
Also called: Atropine methobromide; Atropine methylbromide

[Properties]
* Formula: C18H26NO3. Br
* Exact mass: 383.1096
* Mol weight: 384.31

[Comment]
* Same as: D01648

[Cross-references]
* CAS: 2870-71-5
* PubChem: 585173
* ChEBI: 31681
* NIKKAJI: J355.230F
